Protein lipoylation via endogenous pathway in Shewanella oneidensis (strain ATCC 700550 / JCM 31522 / CIP 106686 / LMG 19005 / NCIMB 14063 / MR-1)

Class: Protein modification

Sub-pathway: protein N(6)-(lipoyl)lysine from octanoyl-[acyl-carrier-protein]
Step 1 of 2: Octanoyltransferase, gene lipB (SO_1162), UniProt Q8EHQ5, EC 2.3.1.181
  octanoyl-[ACP] + L-lysyl-[protein] = N(6)-octanoyl-L-lysyl-[protein] + holo-[ACP] + H(+) [RHEA:17665]
  Location: Cytoplasm
  Function: Catalyzes the transfer of endogenously produced octanoic acid from octanoyl-acyl-carrier-protein onto the lipoyl domains of lipoate-dependent enzymes. Lipoyl-ACP can also act as a substrate although octanoyl-ACP is likely to be the physiological substrate.
  Evidence for the pathway: by sequence model
Step 2 of 2: Lipoyl synthase, gene lipA (SO_1161), UniProt Q8EHQ6, EC 2.8.1.8
  [[Fe-S] cluster scaffold protein carrying a second [4Fe-4S](2+) cluster] + N(6)-octanoyl-L-lysyl-[protein] + 2 oxidized [2Fe-2S]-[ferredoxin] + 2 S-adenosyl-L-methionine + 4 H(+) = [[Fe-S] cluster scaffold protein] + N(6)-[(R)-dihydrolipoyl]-L-lysyl-[protein] + 4 Fe(3+) + 2 hydrogen sulfide + 2 5'-deoxyadenosine + 2 L-methionine + 2 reduced [2Fe-2S]-[ferredoxin] [RHEA:16585]
  Cofactors: [4Fe-4S] cluster
  Location: Cytoplasm
  Function: Catalyzes the radical-mediated insertion of two sulfur atoms into the C-6 and C-8 positions of the octanoyl moiety bound to the lipoyl domains of lipoate-dependent enzymes, thereby converting the octanoylated domains into lipoylated derivatives.
  Evidence for the pathway: by sequence model
